Pathway figure: cGMP is required for phototransduction, but excessive levels promote cell death in photoreceptors
Paper: Cyclic nucleotide signaling as a drug target in retinitis pigmentosa. Katri Vainionpää, et al. FEBS Lett. 2025 Jul 09;599(18). PMC12457703, F1
Candidate Homo sapiens genes, from OCR of the figure and alias matching: COMP, RHO, ADCY2, BAD, ADCY5, ADCY8, RAF1, ATF4, RYR2, EIF2A

Caption: cGMP is required for phototransduction, but excessive levels promote cell death in photoreceptors. Normal physiology: In darkness, intracellular cGMP binds to cyclic nucleotide‐gated channels (CNG) to allow the continuous influx of Na+ and Ca2+ ions into the photoreceptor, a phenomenon known as the ‘dark current’ [34]. Upon light exposure, the light‐sensitive opsin in the photoreceptor (RHO in rods) becomes activated, leading to the activation of the heterotrimeric G protein transducin. Transducin then activates phosphodiesterase 6 (PDE6), which degrades excess cGMP and causes the closure of CNG channels, resulting in photoreceptor hyperpolarization. Phototransduction is controlled by a sodium‐calcium exchanger (NCKX1 in rods, NCKX2 in cones) located in the photoreceptor outer segment, and a Na+/K+‐ATPase pump in the inner segment. cGMP levels are also regulated by membrane‐bound guanylyl cyclases (GCs) that are activated by the calcium‐sensitive guanylate cyclase activating proteins (GCAPs) leading to cGMP synthesis. In disease: Persistent cGMP elevation can occur in some disease conditions, such as PDE6 mutations, leading to overactivation of cell signaling pathways that promote photoreceptor death. For instance, increased intracellular calcium can hyperactive the Ca2+‐activated cysteine proteases (calpains) that leads to mitochondrial stress via caspase‐dependent or independent mechanisms [through e.g., the release of pro‐apoptotic proteins such as apoptosis‐inducing factor (AIF)] [25]. Increased intracellular calcium also promotes further Ca2+ release from the endoplasmic reticulum (ER) by activating inositol 1,4,5‐trisphosphate receptors (IP3Rs) and ryanodine receptor 2 (RyR2). This triggers ER stress through phosphorylation of eukaryotic initiation factor 2 alpha (eIF2α), leading to the activation of pro‐apoptotic proteins such as activating transcription factor 4 (ATF4) and CCAAT/enhancer‐binding protein homologous protein (CHOP), ultimately resulting in chronic ER stress and cell death. Another key feature of persistent cGMP signaling is the chronic activation of protein kinase G (PKG), which is thought to disrupt the phosphorylation of neuroprotective proteins such as cAMP response element‐binding protein (CREB) and Bcl‐2‐associated agonist of cell death (BAD), ultimately leading to photoreceptor apoptosis [35, 36]. PKG overactivation has also been associated with mislocalization of the small GTPase RhoA, activation of Rho‐associated coiled‐coil kinase (ROCK), and dysregulation of myosin, collectively contributing to actin cytoskeleton instability and cell death. Furthermore, PKG may interfere with the extracellular signal‐regulated kinase (ERK) pathway by altering the activity of intermediate proteins such as rat sarcoma virus oncogene (RAS), Ser/Thr kinase (RAF1), and mitogen‐activated protein kinases (MAPK), thereby promoting apoptosis. The activation of histone deacetylase (HDAC) and poly(ADP‐ribose) polymerase (PARP) observed in retinal degeneration has also been linked to PKG overactivity, suggesting a role in DNA damage and the eventual loss of photoreceptor cells. Created in BioRender. Leinonen, H. (2025) https://BioRender.com/b23yl61
